Pathway figure: “Synaptogenesis signaling” seIPA-path schematic representation in HI exposed P5 (upper panel) and P10 brains (lower panel)
Paper: Hypoxia-Ischemia Induced Age-Dependent Gene Transcription Effects at Two Development Stages in the Neonate Mouse Brain. Nicolas Dupré, et al. Front Mol Neurosci. 2020;13:587815. PMC7738628, F6
Candidate Homo sapiens genes, from OCR of the figure and alias matching: UNC13A, CAMK2A, CPLX3, NRXN3, CDH8, SYT1, CDH12, GRIA1, EPHA2, GRIA3, ATF4, MTOR, EIF4EBP1, RASGRP1, GRM8, AP2M1, SYN2, CDH7, CDH11, STXBP5, EFNB3, CAMK2B, NTRK2, GRIN1, EPHB3, EPHA5, GRIA2, GRIN2B, ITPR1, MAPT, RASD1

Caption: “Synaptogenesis signaling” seIPA-path schematic representation in HI exposed P5 (upper panel) and P10 brains (lower panel). The pathway was inhibited in the P5 brain and activated in the P10 brain. Color code insets indicate the regulation direction of regulated genes.
